1,6-anhydro-N-acetylmuramate degradation in Nitrosomonas europaea (strain ATCC 19718 / CIP 103999 / KCTC 2705 / NBRC 14298)

Class: Amino-sugar metabolism

Member: Anhydro-N-acetylmuramic acid kinase, gene anmK (NE1429), UniProt Q82UQ3, EC 2.7.1.170
  1,6-anhydro-N-acetyl-beta-muramate + ATP + H2O = N-acetyl-D-muramate 6-phosphate + ADP + H(+) [RHEA:24952]
  Function: Catalyzes the specific phosphorylation of 1,6-anhydro-N-acetylmuramic acid (anhMurNAc) with the simultaneous cleavage of the 1,6-anhydro ring, generating MurNAc-6-P. Is required for the utilization of anhMurNAc either imported from the medium or derived from its own cell wall murein, and thus plays a role in cell wall recycling.
  Evidence for the pathway: by sequence model
